Obscure Potential of AHNAK2
The Obscure Potential of AHNAK2. Mohamed Zardab, et al. Cancers (Basel). 2022 Feb;14(3):528. PMC8833689, F2

The main suggested cellular functions for AHNAK2.: (a) AHNAK2 was found to colocalise with vinculin and AHNAK at skeletal muscle costameres, linking the Z-disk to the costamere, which anchors the active unit of skeletal muscle, the sarcomere, to the sarcolemma (cell membrane); (b) FGF1 (fibroblast growth factor-1) is a non-classically released growth factor and signalling protein usually stimulated by stress, such as hypoxia and heat shock. AHNAK2s C-terminal was found to precipitate and translocate with FGF1 and F-actin at the cell membrane during heat-shock in murine cells; (c) clear cell renal carcinoma immortalised cell-lines (CAKI-1) have an HIF-1α- and AHNAK2-mediated epithelial to mesenchymal transition in hypoxic environments (1% O2); (d) X-ray diffraction of the PDZ domains of both periaxin and AHNAK2 provides a structural basis for the homodimerization of both homologues; and (e) knockdown of AHNAK2 in uveal melanoma immortalised cell-lines (M17, SP6.5) caused down-regulation of the PI3k/Akt/mTOR pathway, which is linked to controlling metabolism, proliferation, growth, and survival in cancer.

Possible Homo sapiens genes, matched automatically to the figure's text: AHNAK2, FGF1, AHNAK, PRX, TF, PTEN, CTNNB1, CDH1
Possible Mus musculus genes, matched automatically to the figure's text: Ahnak2, Fgf1, Ahnak, Prx, Hif1a, Pten, Ctnnb1, Cdh1
